Ferroptosis-based nano delivery systems targeted therapy for colorectal cancer: Insights and future perspectives
Ferroptosis-based nano delivery systems targeted therapy for colorectal cancer: Insights and future perspectives. Chu Qiao, et al. Asian J Pharm Sci. 2022 Aug;17(5):613-629. PMC9640473, F2

Demonstration of (A) preparation of RSL3@COF-Fc (2b) and (B) ferroptosis therapeutic pathway of RSL3@COF-Fc (2b). Reprinted with permission from Copyright 2021, WILEY.
